L-histidine degradation into L-glutamate in Arthrobacter sp. (strain FB24)

Class: Amino-acid degradation

Sub-pathway: N-formimidoyl-L-glutamate from L-histidine
Step 3 of 3: Imidazolonepropionase, gene hutI (Arth_1313), UniProt A0JUI7, EC 3.5.2.7
  4-imidazolone-5-propanoate + H2O = N-formimidoyl-L-glutamate [RHEA:23660]
  Cofactors: Zn(2+), Fe(3+)
  Location: Cytoplasm
  Function: Catalyzes the hydrolytic cleavage of the carbon-nitrogen bond in imidazolone-5-propanoate to yield N-formimidoyl-L-glutamate. It is the third step in the universal histidine degradation pathway.
  Evidence for the pathway: by sequence model
